Organism: Homo sapiens

Steps:

(1) L-glutamate + H+ → CO2 + 4-aminobutanoate
glt + H+ → 4-aminobutanoate + CO2
Location: cytosol
Catalysed by: GAD-65 with cofactor pyridoxal-P | glutamate decarboxylase kDa | GAD-67 (GAD1) | GAD-65 (GAD2) | GAD-67 with cofactor pyridoxal-P (EC 4.1.1.15)
Where:
  GAD-65 = complex of 2 GAD-65 (GAD2)
  GAD-67 = complex of 2 GAD-67 (GAD1)
Evidence (PubMed): 10673368

Genes (3): GAD1, GAD2, glutamate decarboxylase kDa

These steps make up the pathway: glutamate dependent acid resistance
HumanCyc (Pathway Commons 12) PWY0-1305